Fxn (frataxin)
Mus musculus, PhosphoSitePlus regulatory sites

Protein type: EC 1.16.3.1; Mitochondrial; Motility/polarity/chemotaxis
UniProt: O35943

Modified sites with a known effect (1):
- K189 acetylation: LLARELTkALNTKLD | function: activity, induced | process: apoptosis, induced | note: K189 acetylation reduces the synthesis of iron-sulfur clusters, causing mitochondrial iron accumulation and promoted mitochondrial iron overload | PMID 37646156
